BTN2A1
Organism: Homo sapiens
Identifier: Q7KYR7
Protein name: Butyrophilin subfamily 2 member A1

Regulation collected from pathway and interaction resources:
1. FOXP3 (Forkhead box protein P3) regulates transcription of BTN2A1 [HTRIdb; PMID 20554955]

Intercellular roles and location: adhesion, cell adhesion, cell surface, cell surface ligand, extracellular, plasma membrane, plasma membrane transmembrane, receptor, transmembrane, transmembrane predicted